IAPP on physiological and pathological contexts and (poly)phenols-mediated protection
Islet Amyloid Polypeptide: A Partner in Crime With Aβ in the Pathology of Alzheimer's Disease. Ana F. Raimundo, et al. Front Mol Neurosci. 2020;13:35. PMC7103646, F1

IAPP on physiological and pathological contexts and (poly)phenols-mediated protection. (A) In healthy conditions, IAPP is co-secreted with insulin to regulate glucose metabolism and homeostasis in a post-meal condition. Several functions are attributed to IAPP: slowing down gastric emptying, thereby reducing food intake and body weight; reducing glucose output from liver and glucagon secretion; and stimulating the renin-angiotensin system, vasodilation, and blood glucose uptake. (B) In disease conditions, IAPP pathological species deposit in the pancreas and in brain microvasculature where they induce the injury of small vessels and reach the brain parenchyma. In the brain environment, IAPP forms heterogeneous deposits with Aβ molecules increasing neurotoxicity. Proteostasis imbalance caused by Aβ/IAPP and tau may promote a set of molecular changes that culminate in glucose homeostasis dysregulation, cell death, and neurodegeneration. The molecular pathways of β-cell dysfunction are depicted: autophagy dysregulation; ER stress; UPP overload; membrane instability; and mitochondrial damage. (C) Protection mediated by (poly)phenols is associated with the stabilization of IAPP monomers, the remodeling of amyloids, protofibrils, and toxic oligomers to non-fibrillogenic “off-pathway” oligomers and monomers. Aβ, Amyloid beta; ER, Endoplasmic Reticulum; IAPP, Islet Amyloid Polypeptide; Ub, Ubiquitin; UPP, Ubiquitin Proteasome Pathway.

Automatic matches of the figure's words to Homo sapiens gene names (unchecked): UPP1, MRFAP1L2, UPRT, IAPP, APP, SUCLA2
